MNXR168760: ceramide phosphoethanolamine synthase

Reaction: CMP (MNXM1103302) + an N-acylsphing-4-enine 1-phosphoethanolamine (MNXM158322) = CDP-ethanolamine (MNXM1103456) + an N-acylsphing-4-enine (MNXM1364138)
Not balanced or not checked.
Compounds:
- CMP (MNXM1103302; chebi:60377), C9H12N3O8P, charge -2, SMILES NC1=NC(=O)N([C@@H]2O[C@H](COP(=O)([O-])[O-])[C@@H](O)[C@H]2O)C=C1
- an N-acylsphing-4-enine 1-phosphoethanolamine (MNXM158322; chebi:73203), C21H42N2O6P*, charge 0, SMILES [*]C(=O)N[C@@H](COP(=O)([O-])OCC[NH3+])[C@H](O)/C=C/CCCCCCCCCCCCC
- CDP-ethanolamine (MNXM1103456; chebi:57876), C11H19N4O11P2, charge -1, SMILES NC1=NC(=O)N([C@@H]2O[C@H](COP(=O)([O-])OP(=O)([O-])OCC[NH3+])[C@@H](O)[C@H]2O)C=C1
- an N-acylsphing-4-enine (MNXM1364138; chebi:52639), C19H36NO3*, charge 0, SMILES [*]C(=O)N[C@@H](CO)[C@H](O)/C=C/CCCCCCCCCCCCC
EC numbers: 2.7.8.48 (ceramide phosphoethanolamine synthase)

The same reaction in each source database:
- Rhea 45892: CDP-ethanolamine + an N-acylsphing-4-enine = an N-acylsphing-4-enine 1-phosphoethanolamine + CMP + H(+)
